Isopentenyl adenosine (cpd15132) in ModelSEED biochemistry

formula C15H21N5O4, charge 0, mass 335.0; SMILES CC(C)=CCNc1ncnc2c1ncn2[C@@H]1O[C@H](CO)[C@@H](O)[C@H]1O; InChIKey USVMJSALORZVDV-SDBHATRESA-N

Synonyms: iPA

KEGG C16427; MetaCyc CPD-4207

Formed in:
- H2O + Isopentenyl-AMP => Phosphate + Isopentenyl adenosine (rxn07858)
- Adenosine + FADH2 + 3-Methylbut-2-enal => H2O + FAD + Isopentenyl adenosine (rxn23966, EC 1.5.99.12)
- Isopentenyl adenosine [inside] <=> Isopentenyl adenosine [outside] (rxn33521)
Consumed in:
- H2O + Isopentenyl adenosine <=> 2 H+ + trans-Zeatin riboside (rxn07855)
- H2O + Isopentenyl adenosine <=> D-Ribose + N6-Dimethylallyladenine (rxn07861)
- O2 + Reduced flavoprotein + Isopentenyl adenosine <=> H2O + Oxidized flavoprotein + trans-Zeatin riboside (rxn15715)
- H2O + Isopentenyl adenosine <=> N6-Dimethylallyladenine + beta-D-Ribofuranose (rxn15717)
- H2O + Isopentenyl adenosine <=> N6-Dimethylallyladenine + RIBOSE (rxn23926)
- H2O + Isopentenyl adenosine + Acceptor <=> trans-Zeatin riboside + Donor-H2 (rxn41741)